MNXR201792: reaction in the MetaNetX namespace

Reaction: N(omega)-methyl-L-arginine [side 1] + L-arginine [side 2] = N(omega)-methyl-L-arginine [side 2] + L-arginine [side 1]
Mass and charge balanced. Transport between compartments.

The same reaction in each source database:
- Rhea 72803: N(omega)-methyl-L-arginine(in) + L-arginine(out) = N(omega)-methyl-L-arginine(out) + L-arginine(in)
